Binge cocaine administration in adolescent rats affects amygdalar gene expression patterns and alters anxiety-related behavior in adulthood
Binge cocaine administration in adolescent rats affects amygdalar gene expression patterns and alters anxiety-related behavior in adulthood. Stephanie E. Sillivan, et al. Biol Psychiatry. ;70(6):583-592. PMC3159046, Figure 6

Adolescent cocaine exposure regulated the mRNA expression of many genes involved in Wnt signaling pathways. These signaling pathways can alter the morphology of the actin cytoskeleton and participate in the remodeling of synaptic and dendritic structures following exposure to drugs of abuse. Signaling by Wnt molecules leads to the activation of transcription factors and target genes. In the canonical Wnt pathway, dishevelled inhibits a kinase-associated scaffolding complex (GSK3B, casein kinase, PP2A) that normally facilitates the degradation of beta catenin. Free beta catenin translocates to the nucleus where it activates the transcription of Wnt target genes. Dishevelled, as well as axon guidance molecules, also induce changes in actin polymerization and cytoskeletal proteins via the activation of Rho GTPases. The calcium-mediated Wnt signaling pathway is controlled by the Wnt5 molecules and activates transcription of cell surface proteins and cell adhesion molecules. Shown in green are upregulated genes and shown in red are downregulated genes. Solid arrows show direct interactions and dashed arrows denote signaling processes with intermediates not shown. Abbreviations: CaLN, calmodulin; LEF, lymphoid enhanced binding factor; PLC, phospholipase C; TAK1, Tgf beta activated kinase 1; TCF, t-cell transcription factor; TGFBR1/2, transforming growth factor beta receptor 1/2. For a detailed list of all other genes names see .

Automatic matches of the figure's words to Homo sapiens gene names (unchecked): CDH3, PCDH17, CDH8, CDH13, WNT7A, BMPR2, TGFBR2, TGFBR1, FZD7, CTNNB1, DAAM1, GSK3B, NFATC4, CREBBP
